One subsystem of Chang2010_Reduced_Kidney_FBA (BioModels MODEL1011080004), a genome-scale metabolic model of Homo sapiens: 5 reactions and 1 gene.

- L-Gulonate + NAD+ <=> 3-Dehydro-L-gulonate + H+ + NADH in the cytoplasm. L-gulonate3-dehydrogenase (EC 1.1.1.45), no gene assigned.
- 3-Dehydro-L-gulonate + H+ <=> CO2 + L-Xylulose in the cytoplasm. dehydro-L-gulonatedecarboxylase (EC 4.1.1.34), no gene assigned.
- H+ + NADPH + L-Xylulose <=> NADP+ + Xylitol in the cytoplasm. xylulosereductase (EC 1.1.1.10), encoded by DCXR.
- NAD+ + Xylitol <=> H+ + NADH + D-Xylulose in the cytoplasm. xylitoldehydrogenase(D-xyulose-forming), no gene assigned.
- D-Glucuronate + H+ + NADPH <=> L-Gulonate + NADP+ in the endoplasmic_reticulum. gulonatedehydrogenase,endoplasmicreticulum (EC 1.1.1.19, 1.1.1.2), no gene assigned.

Subsystem: Pentose and Glucuronate Interconversions